Reaction: Periplasmic lipopolysaccharide group O:11 with a short O antigen polysaccharide + undecaprenyl diphosphate = Periplasmic O antigen group O:11 polysaccharide with a short chain length (15 repeat units) + Core oligosaccharide lipid A
Not balanced or not checked.

The same reaction in each source database:
- BiGG: H+ + Undecaprenyl diphosphate + Periplasmic lipopolysaccharide group O:11 with a short O antigen polysaccharide = Core oligosaccharide lipid A + Periplasmic O antigen group O:11 polysaccharide with a short chain length (15 repeat units)

Names: Short O-antigen polysaccharide consisting of 15 repeat units group O:11 to lipopolysaccharide ligase

Source identifiers: BiGG OA11LST
MetaNetX MNXR159830
